Pathway: protoporphyrin-IX biosynthesis
Organism: Salmonella paratyphi B (strain ATCC BAA-1250 / SPB7)

Class: Porphyrin-containing compound metabolism

Sub-pathway: 5-aminolevulinate from L-glutamyl-tRNA(Glu)
Step 1 of 2: Glutamyl-tRNA reductase, gene hemA (SPAB_01452), UniProt A9MW03, EC 1.2.1.70
  (S)-4-amino-5-oxopentanoate + tRNA(Glu) + NADP(+) = L-glutamyl-tRNA(Glu) + NADPH + H(+) [RHEA:12344]
  Function: Catalyzes the NADPH-dependent reduction of glutamyl-tRNA(Glu) to glutamate 1-semialdehyde (GSA).
  Evidence for the pathway: by sequence model
Step 2 of 2: Glutamate-1-semialdehyde 2,1-aminomutase, gene hemL (SPAB_00259), UniProt A9N0P9, EC 5.4.3.8
  (S)-4-amino-5-oxopentanoate = 5-aminolevulinate [RHEA:14265]
  Cofactors: pyridoxal 5'-phosphate
  Location: Cytoplasm
  Evidence for the pathway: by sequence model

Sub-pathway: coproporphyrinogen-III from 5-aminolevulinate
Step 4 of 4: Uroporphyrinogen decarboxylase, gene hemE (SPAB_05157), UniProt A9N0K9, EC 4.1.1.37
  uroporphyrinogen III + 4 H(+) = coproporphyrinogen III + 4 CO2 [RHEA:19865]
  Location: Cytoplasm
  Function: Catalyzes the decarboxylation of four acetate groups of uroporphyrinogen-III to yield coproporphyrinogen-III.
  Evidence for the pathway: by sequence model

Sub-pathway: protoporphyrinogen-IX from coproporphyrinogen-III (O2 route)
Step 1 of 1: Oxygen-dependent coproporphyrinogen-III oxidase, gene hemF (SPAB_00503), UniProt A9N336, EC 1.3.3.3
  coproporphyrinogen III + O2 + 2 H(+) = protoporphyrinogen IX + 2 CO2 + 2 H2O [RHEA:18257]
  Cofactors: a divalent metal cation
  Location: Cytoplasm
  Function: Involved in the heme biosynthesis. Catalyzes the aerobic oxidative decarboxylation of propionate groups of rings A and B of coproporphyrinogen-III to yield the vinyl groups in protoporphyrinogen-IX.
  Evidence for the pathway: by sequence model
